Target: MAML2
Organism: Homo sapiens
Identifier: Q8IZL2
Protein name: Mastermind-like protein 2

Regulation collected from pathway and interaction resources:
NOTCH4 (Neurogenic locus notch homolog protein 4) activates MAML2 [Cui2007, HPRD, NetPath, SIGNOR, SPIKE, Wang; PMID 12370315, 12386158]
RBPJ (Recombining binding protein suppressor of hairless) activates MAML2 [Cui2007, NetPath, SIGNOR, Wang; PMID 12370315, 21873209]
ATM (Serine-protein kinase ATM) acts on MAML2 [SPIKE; PMID 17525332]
AR (Androgen receptor) regulates transcription of MAML2 [HTRIdb; PMID 20610535]
FOXP3 (Forkhead box protein P3) regulates transcription of MAML2 [HTRIdb; PMID 20554955]
STAT6 (Signal transducer and activator of transcription 6) regulates transcription of MAML2 [PAZAR; PMID 21828071]
Binding partners, no direction known: CREBBP [HPRD, Wang; PMID 15961999]

Intercellular roles and location: intracellular
NetPath pathways: Notch
SignaLink pathways: Notch